Reaction: NADH + H(+) + O2 + propane = 1-propanol + NAD(+) + H2O
Mass and charge balanced.

The same reaction in each source database:
- MetaCyc: propane + dioxygen + NADH + H+ => propan-1-ol + NAD+ + H2O
- ModelSEED: NADH + O2 + H+ + Propane = H2O + NAD + Optal

Names: butane monooxygenase (soluble)
EC numbers: 1.14.13.230 (butane monooxygenase (soluble))
Source identifiers: MetaCyc RXN-17639, ModelSEED rxn47700
MetaNetX MNXR121056
